Regulon: FMN regulon
Species: Shewanella halifaxensis HAW-EB4
Database: RegPrecise 3
Biological process: Riboflavin biosynthesis
Effector: Flavin mononucleotide
Regulator family: RF00050
Regulog: FMN - Shewanellaceae
Regulator type: RNA regulatory element
Size: 1 genes in 1 operons
Method: comparative genomics reconstruction; positions are relative to the first gene's start codon

Regulated operons:
Operon ribB
  Element: ATAATTCTCAGGGCG... at -432 (score 46.3)
  ribB (Shal_4187): 3,4-dihydroxy-2-butanone 4-phosphate synthase
